Relations of Homo sapiens testosterone in Recon X, through Pathway Commons
Pathway Commons derived these pairs by rule from the database's reactions. Any PMIDs belong to those reactions, and may not test the pair.

testosterone is produced from androst-4-ene-3,17-dione [PMID 2197970, 8075637, 8099587, 8547185, 9536209, 10049998 and 1 more].
testosterone is used to produce 17beta-estradiol [PMID 2171939, 2208160, 8076586]; 17beta-hydroxy-5alpha-androstan-3-one [PMID 1944596, 2339109, 9208814, 9536209, 17986282]; 6beta-hydroxytestosterone [PMID 2722762, 9644715, 11160876, 15548719, 15579107]; UDP(3-) [PMID 9295054, 11300766, 15117964]; adenosine 3',5'-bismonophosphate(4-) [PMID 1588921, 16399349]; androst-4-ene-3,17-dione [PMID 10049998]; formate [PMID 2171939, 2208160, 8076586]; testosterone 17-glucosiduronic acid [PMID 9295054, 11300766, 15117964]; testosterone sulfate [PMID 1588921, 16399349].
testosterone reacts with 3'-phosphonato-5'-adenylyl sulfate(4-) [PMID 1588921, 16399349]; UDP-alpha-D-glucuronate(3-) [PMID 9295054, 11300766, 15117964].